Operon: yetJ to yetK operon
Species: Bacillus subtilis 168
Database: SubtiWiki

Genes in order:
1. yetJ (BSU_07200): pH-dependent calcium leak
2. yetK (BSU_07210): unknown

Repressed by: cymR
